Pathway figure: Testis germ cell apoptosis via SIRT1 signaling pathway
Paper: Resveratrol Ameliorates Microcystin-LR-Induced Testis Germ Cell Apoptosis in Rats via SIRT1 Signaling Pathway Activation. Haohao Liu, et al. Toxins (Basel). 2018 Jun;10(6):235. PMC6024601, Figure 8

Caption: Proposed model for MC-LR-induced testis germ cell apoptosis in rats via SIRT1 signaling pathway activation. MC-LR exposure downregulated SIRT1 levels in primary co-cultured Sertoli–germ cells and rat testes, subsequently increasing p53 and Ku70 acetylation, and Bax/Bcl-2 and cleaved caspase-3 expression. RES pretreatment could promote the activation of SIRT1, which could resist MC-LR-induced apoptosis via reducing the acetylation of p53 and Ku70, as well as Bax/Bcl-2 and caspase-3 activation.
